# yxjA

Organism: Bacillus subtilis 168
Source: DBTBS 4.1

Genes
Genes Synonyms Direction Genome position Function COG ID
yxjA nupG + 4005752..4006945 COG1972F

Operon evidence: Northern blotting (1.3 kb transcript)
Reference: Yoshida K, et al. (2000), BSORF
Comments: The Northern blotting results in BSORF show a 1.5 kb and a 2.5 kb transcript.

Promoters

No Data

Terminator

Terminator sequence Absolute position Position from stop codon Free energy [kcal/mol] Downstream of
ACATTGAGCCATATCCCTTTTCGGATATGGCTCTTTTCATTATTGATA
     >>>>>>>>>>>      <<<<<<<<<<<
4006953..4006980
8..35
-20.1
yxjA
